TMEM220 (Homo sapiens): relations recorded in Comparative Toxicogenomics Database
This database curates links between chemicals and genes. Its gene-to-gene pairs are inferred by rule, often only because both genes are linked to the same chemical, so the cited papers may not show a direct effect.

TMEM220 has its expression controlled by NOG [PMID 27188386].
TMEM220 is affected by N(alpha)-methyl-L-tryptophan [PMID 31054353]; acrylamide [PMID 32763439]; aflatoxin B1 [PMID 27153756]; belinostat [PMID 27188386]; benzo[a]pyrene [PMID 27901495, 32234424]; copper(II) sulfate [PMID 19549813]; cyclosporin A [PMID 25562108, 27989131]; dorsomorphin [PMID 27188386]; entinostat [PMID 26272509, 27188386]; sunitinib [PMID 31533062]; urethane [PMID 28818685]; valproic acid [PMID 25979313, 29154799].